# YTH domain-containing family protein
KEGG ortholog K20102
Symbol: YTHDF

[Functional classification]
* KEGG Orthology (KO) > Brite Hierarchies > Protein families: genetic information processing > Messenger RNA biogenesis
* Messenger RNA biogenesis > Eukaryotic type > mRNA surveillance and transport factors > mRNA cycle factors > P-body specific factors

[Genes in model organisms]
* Homo sapiens (human): YTHDF3, YTHDF2, YTHDF1
* Mus musculus (house mouse): Ythdf2, Ythdf1, Ythdf3
* Drosophila melanogaster (fruit fly): Ythdf
* Saccharomyces cerevisiae (budding yeast): PHO92
* Arabidopsis thaliana (thale cress): ECT7, ECT8, ECT5, ECT6, ECT10
* Rattus norvegicus (rat): Ythdf1, Ythdf2, Ythdf3
* Danio rerio (zebrafish): ythdf1, ythdf3, ythdf2
* Oryza sativa japonica (Japanese rice): 4325283, 4332656, 4334103

[References]
* Wang X et al. N6-methyladenosine-dependent regulation of messenger RNA stability. Nature 505:117-20 (2014) doi:10.1038/nature12730
